Ortholog: inositol-phosphate phosphatase / L-galactose 1-phosphate phosphatase
KEGG ortholog K10047
Symbol: VTC4
EC: 3.1.3.25, 3.1.3.93

[Reactions catalysed]
* Inositol 1-phosphate + H2O <=> myo-Inositol + Orthophosphate (R01185)
* myo-Inositol 4-phosphate + H2O <=> myo-Inositol + Orthophosphate (R01186)
* 1D-myo-Inositol 3-phosphate + H2O <=> myo-Inositol + Orthophosphate (R01187)
* beta-L-Galactose 1-phosphate + H2O <=> L-Galactose + Orthophosphate (R07674)

[Pathways]
* Ascorbate and aldarate metabolism (map00053)
* Inositol phosphate metabolism (map00562)
* Metabolic pathways (map01100)
* Biosynthesis of secondary metabolites (map01110)
* Biosynthesis of cofactors (map01240)
* Phosphatidylinositol signaling system (map04070)

[Modules]
* Ascorbate biosynthesis, plants, fructose-6P => ascorbate (M00114)

[Functional classification]
* Enzymes > 3. Hydrolases > 3.1  Acting on ester bonds > 3.1.3  Phosphoric-monoester hydrolases > 3.1.3.25  inositol-phosphate phosphatase
* Enzymes > 3. Hydrolases > 3.1  Acting on ester bonds > 3.1.3  Phosphoric-monoester hydrolases > 3.1.3.93  L-galactose 1-phosphate phosphatase

[Genes in model organisms]
* Arabidopsis thaliana (thale cress): VTC4
* Oryza sativa japonica (Japanese rice): 4333347

[Cross-references]
* GO: 0008934 0010347

[References]
* Conklin PL et al. Arabidopsis thaliana VTC4 encodes L-galactose-1-P phosphatase, a plant ascorbic acid biosynthetic enzyme. J Biol Chem 281:15662-70 (2006) doi:10.1074/jbc.M601409200
* Torabinejad J et al. VTC4 is a bifunctional enzyme that affects myoinositol and ascorbate biosynthesis in plants. Plant Physiol 150:951-61 (2009) doi:10.1104/pp.108.135129
